Pathway: tRNA modification
Organism: Hahella chejuensis (strain KCTC 2396)

Class: tRNA modification

Member: tRNA-cytidine(32) 2-sulfurtransferase, gene ttcA (HCH_02174), UniProt Q2SK22, EC 2.8.1.-
  cytidine(32) in tRNA + S-sulfanyl-L-cysteinyl-[cysteine desulfurase] + AH2 + ATP => 2-thiocytidine(32) in tRNA + L-cysteinyl-[cysteine desulfurase] + A + AMP + diphosphate + H(+) [RHEA:57048]
  Cofactors: Mg(2+), [4Fe-4S] cluster
  Location: Cytoplasm
  Function: Catalyzes the ATP-dependent 2-thiolation of cytidine in position 32 of tRNA, to form 2-thiocytidine (s(2)C32). The sulfur atoms are provided by the cysteine/cysteine desulfurase (IscS) system.
  Evidence for the pathway: by sequence model
